MNXR103281: PSSA1 hs 18 0 18 1

Reaction: Pchol hs 18 0 18 1 + L-serine = Ps hs 18 0 18 1 + choline
Not balanced or not checked.

The same reaction in each source database:
- BiGG PSSA1_hs_18_0_18_1 (PSSA1 hs 18 0 18 1): L-Serine + Pchol hs 18 0 18 1[c] = Choline C5H14NO + Ps hs 18 0 18 1[c]
